Pathway figure: Oncologic signaling pathways are shared by curcumin and the anti-NB cancer drugs doxorubicin and cisplatin
Paper: Curcumin’s Beneficial Effects on Neuroblastoma: Mechanisms, Challenges, and Potential Solutions. Kevin Zhai, et al. Biomolecules. 2020 Nov;10(11):1469. PMC7690450, F3

Caption: Oncologic signaling pathways are shared by curcumin and the anti-NB cancer drugs doxorubicin and cisplatin. Curcumin, doxorubicin, and cisplatin induce mitochondrial dysfunction through the upregulation of Bax and downregulation of Bcl-2. While curcumin also induces the Fas signaling pathway, doxorubicin does not, since it does not upregulate the ligand needed by the signaling pathway to proceed (Fas-L). Ultimately, the pathways lead to the activation of caspases and apoptosis.
